Relations of Homo sapiens TLE1 in PhosphoSitePlus, through Pathway Commons

TLE1 has its phosphorylation controlled by CSNK2A1 [PMID 15367661, 21406692, 21983960, 22354967, 24270405, 27362937]; HIPK2 [PMID 15367661, 19413330, 19664994, 19664995, 19690332, 19956621 and 16 more].